Caption: Comparison of RIG-I-like receptor (RLR) pathways in humans and zebrafish. RIG-I and MDA5 are responsible for the detection of different types of viral RNAs. On binding of the RNA ligand, homotypic CARD–CARD interactions between RLRs and MAVS recruit TRAFs/TRADD/TANK and kinase complexes (TBK1 and IKKɛ) to facilitate IRF3 phosphorylation and IκB kinase activation, resulting in the production of type-I IFN. In zebrafish, the production of IFNs in turn induces a second wave of IFN through the STAT pathway and IRF7 phosphorylation. IRF10 and a MAVS variant (MAVS_tv2) negatively regulate IFN production by targeting IRF7. IRF, interferon response factor.
Paper: Pattern recognition receptors in zebrafish provide functional and evolutionary insight into innate immune signaling pathways. Yajuan Li, et al. Cell Mol Immunol. 2017 Jan;14(1):80-89. PMC5214946, F4
Pathway figure: Comparison of RIG-I-like receptor (RLR) pathways in humans and zebrafish
